LARS2 (Homo sapiens): relations recorded in KEGG
Pathway Commons derived these pairs by rule from the database's reactions. Any PMIDs belong to those reactions, and may not test the pair.

LARS2 catalyses a step that precedes the step catalysed by ACSL4; ACSM5; ACSS2; ADK; ADPGK; ASNS; ASS1; CARNS1; DCK; FBP1; GMPS; HLCS; LIPT1; NADSYN1; NME1; NME1-NME2; NME2; NME3; NME4; NME5; NME6; NME7; NT5C; PAPSS2; PKLR.
LARS2 catalyses a step that precedes the step catalysed by PKM; PPCS; SEPHS1; SLC27A5.